MNXR184415: reaction in the MetaNetX namespace

Reaction: PA(14:0/16:1(9Z)) + ACP = 1-tetradecanoyl-sn-glycerol 3-phosphate + O-(S-9Z-hexadecenoylpantetheine-4'-phosphoryl)-L-serine residue
Not balanced or not checked.
Compounds:
- PA(14:0/16:1(9Z)) (MNXM1106922; chebi:137451), C33H63O8P, charge 0, SMILES CCCCCC/C=C\CCCCCCCC(=O)O[C@H](COC(=O)CCCCCCCCCCCCC)COP(=O)(O)O
- ACP (MNXM740696; seedM:cpd11493)
- 1-tetradecanoyl-sn-glycerol 3-phosphate (MNXM1371573; chebi:72683), C17H33O7P, charge -2, SMILES CCCCCCCCCCCCCC(=O)OC[C@@H](O)COP(=O)([O-])[O-]
- O-(S-9Z-hexadecenoylpantetheine-4'-phosphoryl)-L-serine residue (MNXM5881; chebi:83989), C30H53N3O9PS*2, charge -1, SMILES [*]N[C@@H](COP(=O)([O-])OCC(C)(C)[C@@H](O)C(=O)NCCC(=O)NCCSC(=O)CCCCCCC/C=C\CCCCCC)C([*])=O

The same reaction in each source database:
- ModelSEED rxn42092: 1-tetradecanoyl-sn-glycerol 3-phosphate + Palmitoleoyl-ACPs = ACP + 1-myristoyl-2-palmitoleoyl phosphatidate
